C-type lectin receptors (CLRs)

Organism: Homo sapiens
Source: Reactome R-HSA-5621481; GO: stimulatory C-type lectin receptor signaling pathway (GO:0002223)

Pathogen recognition is central to the induction of T cell differentiation. Groups of pathogens share similar structures known as pathogen-associated molecular patterns (PAMPs), which are recognised by pattern recognition receptors (PRRs) expressed on dendritic cells (DCs) to induce cytokine expression. PRRs include archetypical Toll-like receptors (TLRs) and non-TLRs such as retinoic acid-inducible gene I (RIG-I)-like receptors, C-type lectin receptors (CLRs) and intracellular nucleotide-binding domain and leucine-rich-repeat-containing family (NLRs). PRR recognition of PAMPs can lead to the activation of intracellular signalling pathways that elicit innate responses against pathogens and direct the development of adaptive immunity.
CLRs comprises a large family of receptors which bind carbohydrates, through one or more carbohydrate recognition domains (CRDs), or which possess structurally similar C-type lectin-like domains (CTLDs) which do not necessarily recognise carbohydrate ligands. Some CLRs can induce signalling pathways that directly activate nuclear factor-kB (NF-kB), whereas other CLRs affect signalling by Toll-like receptors. These signalling pathways trigger cellular responses, including phagocytosis, DC maturation, chemotaxis, the respiratory burst, inflammasome activation, and cytokine production.
Evidence (PubMed): 24330199, 19521399

Part of: Innate Immune System
Contains the pathways:
- CLEC7A (Dectin-1) signaling
- CD209 (DC-SIGN) signaling
- Dectin-2 family

Genes (sub-pathways included) (130): ADRM1, AHCYL1, BCL10, BTRC, CALM1, CARD11, CARD9, CASP8, CCL17, CCL22, CD209, CDC34, CHUK, CLEC10A, CLEC4A, CLEC4C, CLEC4D, CLEC4E, CLEC6A, CLEC7A, CREBBP, CUL1, EP300, FBXW11, FCER1G, FYN, HRAS, ICAM2, ICAM3, IKBKB, IKBKG, IL1B, ITPR1, ITPR2, ITPR3, KRAS, LYN, MALT1, MAP3K14, MAP3K7, MUC1, MUC12, MUC13, MUC15, MUC16, MUC17, MUC19, MUC2, MUC20, MUC21, MUC3A, MUC3B, MUC4, MUC5AC, MUC5B, MUC6, MUC7, MUCL1, NFATC1, NFATC2, NFATC3, NFKB1, NFKB2, NFKBIA, NRAS, PAK1, PAK2, PAK3, PDPK1, PLCG2, PPP3CA, PPP3CB, PPP3R1, PRKACA, PRKACB, PRKACG, PRKCD, PSMA1, PSMA2, PSMA3, PSMA4, PSMA5, PSMA6, PSMA7, PSMB1, PSMB2, PSMB3, PSMB4, PSMB5, PSMB6, PSMB7, PSMC1, PSMC2, PSMC3, PSMC4, PSMC5, PSMC6, PSMD1, PSMD11, PSMD12, PSMD13, PSMD14, PSMD2, PSMD3, PSMD6, PSMD7, PSMD8, PYCARD, RAF1, RELA, RELB, RPS27A, RPS6KA5, SEM1, SKP1, SRC, SYK, TAB1, TAB2, TAB3, TRAF6, UBA3, UBA52, UBB, UBC, UBE2D1, UBE2D2, UBE2M, UBE2N, UBE2V1
Human immunodeficiency virus type 1 BH10 genes: env
Human immunodeficiency virus type 1 (BRU ISOLATE) genes: env
HIV-1 M:B_ARV2/SF2 genes: env
HIV-1 M:B_HXB2R genes: env
Human immunodeficiency virus type 1 (RF/HAT ISOLATE) genes: env
Human immunodeficiency virus type 1 (ZAIRE 6 ISOLATE) genes: env
Human immunodeficiency virus type 1 (ELI ISOLATE) genes: env
Human immunodeficiency virus type 1 (BH8 ISOLATE) genes: env
Human immunodeficiency virus type 1 (MAL ISOLATE) genes: env
Human immunodeficiency virus type 1 (HXB3 ISOLATE) genes: env
HIV-1 M:B_MN genes: env
Human immunodeficiency virus type 1 (SC ISOLATE) genes: env
Human immunodeficiency virus type 1 (CDC-451 ISOLATE) genes: env
Human immunodeficiency virus type 1 (WMJ2 ISOLATE) genes: env
Human immunodeficiency virus type 1 (ZAIRE HZ321 ISOLATE) genes: env
Human immunodeficiency virus type 1 (Z-84 ISOLATE) genes: env
Human immunodeficiency virus type 1 (Z2/CDC-Z34 ISOLATE) genes: env
Human immunodeficiency virus type 1 (BRAIN ISOLATE) genes: env
Human immunodeficiency virus type 1 (JH3 ISOLATE) genes: env
Human immunodeficiency virus type 1 (NEW YORK-5 ISOLATE) genes: env
Human immunodeficiency virus type 1 (ZAIRE 3 ISOLATE) genes: env
Human immunodeficiency virus type 1 (NDK ISOLATE) genes: env
Human immunodeficiency virus type 1 (SF33 ISOLATE) genes: env
Human immunodeficiency virus type 1 (SF162 ISOLATE) genes: env
Human immunodeficiency virus type 1 (MFA ISOLATE) genes: env
Human immunodeficiency virus type 1 (JRCSF ISOLATE) genes: env
Human immunodeficiency virus type 1 (OYI ISOLATE) genes: env
Human immunodeficiency virus type 1 (KB-1 isolate) genes: env
Human immunodeficiency virus type 1 (WMJ1 isolate) genes: env
Human immunodeficiency virus type 1 (isolate YU2) genes: env
Human immunodeficiency virus type 1 lw12.3 isolate genes: env
Hepatitis C virus JFH-1 genes: Unknown